KEGG orthology map (ko04626, plant–pathogen interaction) of common bean-Fusarium oxysproum f
Combined De Novo Transcriptome and Metabolome Analysis of Common Bean Response to Fusarium oxysporum f. sp. phaseoli Infection. Limin Chen, et al. Int J Mol Sci. 2019 Dec;20(24):6278. PMC6941151, Figure 4

KEGG orthology map (ko04626, plant–pathogen interaction) of common bean-Fusarium oxysproum f. sp. Phaseoli (FOP) pathosystem. For the treatment group, the red box labeled enzyme is associated with the upregulated gene, and the green box labeled enzyme is associated with the downregulated gene. The blue labeled enzyme is related to both upregulation and downregulation. This pathway map is associated with DEGs. The enzymes are all marked with different colors.
